MIR144 (microRNA 144)
Signalling relations curated in SPIKE. Organism: Homo sapiens.

Upstream: GATA1 activates (+) MIR144 by transcription regulation [Dore 2008, PMID 18303114]